Organism: Rickettsia prowazekii (strain Madrid E)

Member: Glycerol-3-phosphate dehydrogenase [NAD(P)+], gene gpsA (RP442), UniProt Q9ZDA0, EC 1.1.1.94
  dihydroxyacetone phosphate + NADH + H(+) => sn-glycerol 3-phosphate + NAD(+) [RHEA:11092]
  dihydroxyacetone phosphate + NADPH + H(+) => sn-glycerol 3-phosphate + NADP(+) [RHEA:11096]
  Location: Cytoplasm
  Evidence for the pathway: by sequence model

Pathway: glycerophospholipid metabolism (membrane lipid metabolism) in Rickettsia prowazekii (strain Madrid E).
